POLR2H (RNA polymerase II, I and III subunit H)
Homo sapiens, CollecTRI2

Regulator class: other regulator or complex
Content: signed links from curated resources and from text mining of abstracts (ExTRI2); counts in brackets are statements of an increase or a decrease

Activated targets (1):
- STAT3 (signal transducer and activator of transcription 3): Pavlidis2021 (4 up, 0 down); PMID 22108192
